Regulation of TP53 Activity

Organism: Homo sapiens
Source: Reactome R-HSA-5633007; GO: regulation of signal transduction by p53 class mediator (GO:1901796)

Protein stability and transcriptional activity of TP53 (p53) tumor suppressor are regulated by post-translational modifications that include ubiquitination, phosphorylation, acetylation, methylation, sumoylation and prolyl-isomerization (Kruse and Gu 2009, Meek and Anderson 2009, Santiago et al. 2013, Mantovani et al. 2015). In addition to post-translational modifications, the activity of TP53 is also regulated by binding of transcription co-factors.
In unstressed cells, TP53 protein levels are low due to MDM2-mediated ubiquitination of TP53, which triggers proteasome-mediated degradation. In response to stress, TP53 undergoes stabilizing phosphorylation, mainly at serine residues S15 and S20. Several different kinases can phosphorylate TP53 at these sites, but the main S15 kinases are considered to be ATM and ATR, while the main S20 kinases are considered to be CHEK2 and CHEK1. Additional phosphorylation of TP53 at serine residue S46 promotes transcription of pro-apoptotic, rather than cell cycle arrest genes.
Acetylation mainly has a positive impact on transcriptional activity of TP53, while methylation can both positively and negatively regulate TP53.
Some posttranslational modifications regulate interaction of TP53 with transcriptional co-factors, some of which are themselves transcriptional targets of TP53.
For review of the complex network of TP53 regulation, please refer to Kruse and Gu 2009, and Meek and Anderson 2009.
Evidence (PubMed): 20457558, 23825024, 25641576, 19450511

Part of: Transcriptional Regulation by TP53
Sub-pathways:
- Regulation of TP53 Activity through Phosphorylation
- Regulation of TP53 Activity through Association with Co-factors
- Regulation of TP53 Activity through Acetylation
- Regulation of TP53 Expression and Degradation
- Regulation of TP53 Activity through Methylation

Genes (sub-pathways included) (161): AKT1, AKT2, AKT3, ATM, ATR, ATRIP, AURKA, AURKB, BANP, BARD1, BLM, BRCA1, BRD1, BRD7, BRIP1, BRPF1, BRPF3, CCNA1, CCNA2, CCNG1, CDK1, CDK2, CDK5, CDK5R1, CDKN2A, CHD3, CHD4, CHEK1, CHEK2, CSNK2A1, CSNK2A2, CSNK2B, DAXX, DNA2, DYRK2, EHMT1, EHMT2, EP300, EXO1, GATAD2A, GATAD2B, HDAC1, HDAC2, HIPK1, HIPK2, HUS1, ING2, ING5, JMY, KAT5, KAT6A, KMT5A, L3MBTL1, MAP2K6, MAPK11, MAPK14, MAPKAP1, MAPKAPK5, MBD3, MDM2, MDM4, MEAF6, MLST8, MRE11, MTA2, MTOR, NBN, NOC2L, NUAK1, PDPK1, PHF20, PIN1, PIP4K2A, PIP4K2B, PIP4K2C, PIP4P1, PLK3, PML, POU4F1, POU4F2, PPP1R13B, PPP1R13L, PPP2CA, PPP2CB, PPP2R1A, PPP2R1B, PPP2R5C, PRDM1, PRKAA1, PRKAA2, PRKAB1, PRKAB2, PRKAG1, PRKAG2, PRKAG3, PRMT5, PRR5, RAD1, RAD17, RAD50, RAD9A, RAD9B, RBBP4, RBBP7, RBBP8, RFC2, RFC3, RFC4, RFC5, RFFL, RHNO1, RICTOR, RMI1, RMI2, RNF34, RPA1, RPA2, RPA3, RPS27A, SETD9, SGK1, SMYD2, SSRP1, STK11, SUPT16H, TAF1, TAF10, TAF11, TAF12, TAF13, TAF15, TAF1L, TAF2, TAF3, TAF4, TAF4B, TAF5, TAF6, TAF7, TAF7L, TAF8, TAF9, TAF9B, TBP, TOP3A, TOPBP1, TP53, TP53BP2, TP53INP1, TP53RK, TP63, TP73, TPX2, TTC5, UBA52, UBB, UBC, USP2, USP7, WRN, ZNF385A